Organism: Caenorhabditis briggsae

Member: Elongator complex protein 3, gene elpc-3, UniProt Q60LW7, EC 2.3.1.311
  uridine(34) in tRNA + acetyl-CoA + S-adenosyl-L-methionine + H2O => 5-(carboxymethyl)uridine(34) in tRNA + 5'-deoxyadenosine + L-methionine + CoA + 2 H(+) [RHEA:61020]
  Cofactors: [4Fe-4S] cluster
  Function: Catalytic tRNA acetyltransferase subunit of the elongator complex, which is required for multiple tRNA modifications, including mcm5U (5-methoxycarbonylmethyl uridine), mcm5s2U (5-methoxycarbonylmethyl-2-thiouridine), and ncm5U (5-carbamoylmethyl uridine) (By similarity). In the elongator complex, acts as a tRNA uridine(34) acetyltransferase by mediating formation of carboxymethyluridine in the wobble base at position 34 in tRNAs (By similarity).
  Evidence for the pathway: by similarity
Member: Elongator complex protein 4, gene elpc-4, UniProt Q60ZM2
  Location: Cytoplasm. Nucleus
  Function: Component of the elongator complex which is required for multiple tRNA modifications, including mcm5U (5-methoxycarbonylmethyl uridine), mcm5s2U (5-methoxycarbonylmethyl-2-thiouridine), and ncm5U (5-carbamoylmethyl uridine). The elongator complex catalyzes the formation of carboxymethyluridine in the wobble base at position 34 in tRNAs.
  Evidence for the pathway: by similarity
Member: Adenylyltransferase and sulfurtransferase MOCS3, gene moc-3, UniProt A8WRE3, EC 2.7.7.80, 2.8.1.11
  [molybdopterin-synthase sulfur-carrier protein]-C-terminal Gly-Gly + ATP + H(+) = [molybdopterin-synthase sulfur-carrier protein]-C-terminal Gly-Gly-AMP + diphosphate [RHEA:43616]
  [molybdopterin-synthase sulfur-carrier protein]-C-terminal Gly-Gly-AMP + S-sulfanyl-L-cysteinyl-[cysteine desulfurase] + AH2 = [molybdopterin-synthase sulfur-carrier protein]-C-terminal-Gly-aminoethanethioate + L-cysteinyl-[cysteine desulfurase] + A + AMP + 2 H(+) [RHEA:48612]
  Cofactors: Zn(2+)
  Location: Cytoplasm, cytosol
  Evidence for the pathway: by sequence model
Member: Cytoplasmic tRNA 2-thiolation protein 1, gene tut-1, UniProt A8WR63, EC 2.7.7.-
  Location: Cytoplasm
  Function: Plays a central role in 2-thiolation of mcm(5)S(2)U at tRNA wobble positions of tRNA(Lys), tRNA(Glu) and tRNA(Gln). Directly binds tRNAs and probably acts by catalyzing adenylation of tRNAs, an intermediate required for 2-thiolation. It is unclear whether it acts as a sulfurtransferase that transfers sulfur from thiocarboxylated URM1 onto the uridine of tRNAs at wobble position.
  Evidence for the pathway: by sequence model
Member: Cytoplasmic tRNA 2-thiolation protein 2, gene tut-2, UniProt A8X8I6
  Location: Cytoplasm
  Function: Plays a central role in 2-thiolation of mcm(5)S(2)U at tRNA wobble positions of tRNA(Lys), tRNA(Glu) and tRNA(Gln). May act by forming a heterodimer with tut-1/ctu-1 that ligates sulfur from thiocarboxylated urm-1 onto the uridine of tRNAs at wobble position.
  Evidence for the pathway: by sequence model

Pathway: 5-methoxycarbonylmethyl-2-thiouridine-tRNA biosynthesis (trna modification) in Caenorhabditis briggsae.
